Reaction: DTDP-3-amino-3,6-dideoxy-alpha-D-galactopyranose (MNXM1092924) + (6R)-10-formyltetrahydrofolate (MNXM1102376) = DTDP-3,6-dideoxy-3-formamido-D-galactose (MNXM1092928) + (6S)-5,6,7,8-tetrahydrofolate (MNXM1103936)
Not balanced or not checked.
Compounds:
- DTDP-3-amino-3,6-dideoxy-alpha-D-galactopyranose (MNXM1092924; biggM:dtdp3a36ddgalp)
- (6R)-10-formyltetrahydrofolate (MNXM1102376; chebi:195366), C20H21N7O7, charge -2, SMILES NC1=NC2=C(N[C@@H](CN(C=O)C3=CC=C(C(=O)N[C@@H](CCC(=O)[O-])C(=O)[O-])C=C3)CN2)C(=O)N1
- DTDP-3,6-dideoxy-3-formamido-D-galactose (MNXM1092928; biggM:dtdpfuc3nfo)
- (6S)-5,6,7,8-tetrahydrofolate (MNXM1103936; chebi:57453), C19H21N7O6, charge -2, SMILES NC1=NC2=C(N[C@@H](CNC3=CC=C(C(=O)N[C@@H](CCC(=O)[O-])C(=O)[O-])C=C3)CN2)C(=O)N1

The same reaction in each source database:
- BiGG: 5,6,7,8-Tetrahydrofolate + DTDP-3,6-dideoxy-3-formamido-D-galactose = 10-Formyltetrahydrofolate + DTDP-3-amino-3,6-dideoxy-alpha-D-galactopyranose

Names: Formyltransferase

Source identifiers: BiGG TDPFRMT
MetaNetX MNXR162929
